Aldh3a1 (MGI:MGI:1353451)
GO-CAM causal activity model. Organism: Mus musculus.

Annotated activities:
- Aldh3a1 has aldehyde dehydrogenase (NAD+) activity [direct assay: PMID 25286108]
- Aldh3a1 has aldehyde dehydrogenase [NAD(P)+] activity [direct assay: PMID 12610736, PMID 742739]
- Aldh3a1 has benzaldehyde dehydrogenase (NADP+) activity [mutant phenotype: PMID 11784860]
- Aldh3a1 acts causally upstream of or within aldehyde metabolic process [curator inference: PMID 25286108]
Other statements:
- Aldh3a1 (located in cytoplasm) [direct assay: PMID 25286108]
- Aldh3a1 (located in membrane) [direct assay: PMID 25286108]